Pathway figure: Azithromycin: Immunomodulatory and antiviral properties for SARS-CoV-2 infection
Paper: Azithromycin: Immunomodulatory and antiviral properties for SARS-CoV-2 infection. Mohammad Rafi Khezri, et al. Eur J Pharmacol. 2021 Aug 15;905:174191-174191. PMC8127529, F2
Possible Homo sapiens genes, matched automatically to the figure's text: ACE2, TMPRSS2, ADAM17
Possible Mus musculus genes, matched automatically to the figure's text: Ace2, Tmprss2, Adam17

Caption: SARS-CoV-2 entry to the host cells, its pathogenicity pathways, and possible mechanisms of azithromycin to suppress these processes. SARS-CoV-2 binds to ACE2 and causes its downregulation on the cell surface. Eventually, the levels of Ang II increases leading to PI3K/AKT signaling pathway activation by mediating angiotensin AT1 receptor and inducing the expression of the pro-inflammatory cytokines such as IL-6. First, azithromycin prevents the binding of the virus spike to ACE2 because of its more affinity with the ACE2, secondly, azithromycin inhibits PI3K/AKT signaling pathway activation and suppresses Ang II-induced inflammation and fibrosis. On the other hand, the other SARS-CoV-2 receptor, CD147, activates the PI3K/AKT signaling pathway that contributes to inducing the expression of the pro-inflammatory cytokines. Thus, azithromycin suppresses CD147-dependent inflammation through this pathway. The effect of azithromycin on the expression of the TMPRSS2 and CD147 and its exact mechanisms are not understood yet. ACE2: angiotensin-converting enzyme 2; IL-6: interleukin-6; PI3K: phosphatidylinositol-3-kinase; SARS-CoV-2: severe acute respiratory syndrome coronavirus 2; TMPRSS2: transmembrane serine protease 2.
